# Vecuronium
KEGG compound C07553

[Properties]
* Formula: C34H57N2O4
* Exact mass: 557.4318
* Mol weight: 557.83

[Classification]
* Anatomical Therapeutic Chemical (ATC) classification > M MUSCULO-SKELETAL SYSTEM > M03 MUSCLE RELAXANTS > M03A MUSCLE RELAXANTS, PERIPHERALLY ACTING AGENTS > M03AC Other quaternary ammonium compounds > M03AC03 Vecuronium
* Drug groups > Musculo-skeletal system agent > DG02029  Muscle relaxant > DG01696  Peripherally-acting muscle relaxant > DG03117  Nondepolarizing neuromuscular blocking agent > DG00770  Vecuronium
* Drug groups > Musculo-skeletal system agent > DG01742  Quaternary ammonium compound type muscle relaxant > DG00770  Vecuronium

[Comment]
* ATC code: M03AC03
* Drug group: DG00770

[Cross-references]
* PubChem: 9756
* ChEBI: 9939
* J-GLOBAL: J355.440F
